Relations of Homo sapiens SCPEP1 in Comparative Toxicogenomics Database, through Pathway Commons
This database curates links between chemicals and genes. Its gene-to-gene pairs are inferred by rule, often only because both genes are linked to the same chemical, so the cited papers may not show a direct effect.

SCPEP1 has its expression controlled by NOG [PMID 27188386].
SCPEP1 is affected by 2-methylcholine [PMID 21179406]; Arsenic Trioxide [PMID 15725085]; Lactic Acid [PMID 30851411]; N-methyl-4-phenylpyridinium [PMID 24810058]; Resveratrol [PMID 23557933]; T-2 toxin [PMID 31863870]; all-trans-retinoic acid [PMID 23724009, 33167477]; benzo[a]pyrene [PMID 27901495]; benzo[a]pyrene diol epoxide I [PMID 20382639]; bisphenol A [PMID 29275510, 30248606, 34186270]; bortezomib [PMID 20977926]; calcitriol [PMID 16002434]; cisplatin [PMID 27392435, 27594783]; cobalt dichloride [PMID 19320972, 19376846, 24386269]; dorsomorphin [PMID 27188386]; doxorubicin [PMID 29803840]; entinostat [PMID 27188386]; ethyl methanesulfonate [PMID 23649840]; formaldehyde [PMID 23649840]; glycidyl methacrylate [PMID 36641056]; ivermectin [PMID 32959892]; lithium chloride [PMID 23527032]; methyl methanesulfonate [PMID 23649840]; methylmercury chloride [PMID 27188386]; ozone [PMID 35430440].
SCPEP1 is affected by paracetamol [PMID 22230336, 33387578]; testosterone [PMID 33359661]; testosterone enanthate [PMID 17440010]; trichostatin A [PMID 28542535]; urethane [PMID 28818685]; valproic acid [PMID 15901671, 19101580, 23179753, 25192806, 25979313, 26272509 and 3 more]; vorinostat [PMID 18769122, 27188386].